# beta-EMGBL
KEGG compound C13717
Also called: beta-Ethyl-beta-methyl-gamma-butyrolactone

## Properties
* Formula: C7H12O2
* Exact mass: 128.0837
* Mol weight: 128.169

## Comment
* alpha-EMGBL

## Cross-references
* CAS: 50598-34-0
* PubChem: 586306
* ChEBI: 35067
* NIKKAJI: J75.500A
